EC 1.21.3.10: hercynylcysteine S-oxide synthase

Class: Oxidoreductases (EC 1.-.-.-) > Catalyzing the reaction X-H + Y-H = 'X-Y' (EC 1.21.-.-) > With oxygen as acceptor (EC 1.21.3.-)
Reaction catalysed:
- hercynine + L-cysteine + O2 = S-(hercyn-2-yl)-L-cysteine S-oxide + H2O
Rhea reactions: hercynine + L-cysteine + O2 = S-(hercyn-2-yl)-L-cysteine S-oxide + H2O (RHEA:42704)
Comments:
- Requires Fe(2+) for activity.
- The enzyme, found in fungal species, is part of a fusion protein that also has the the activity of EC 2.1.1.44.
- It is part of the biosynthesis pathway of ergothioneine.
- The enzyme can also use L-selenocysteine to produce hercynylselenocysteine, which can be converted to selenoneine.
- Formerly EC 1.14.99.51.
Cofactors recorded on its proteins: Fe(2+) (4)
Pathways recorded on its proteins:
- Amino-acid biosynthesis; ergothioneine biosynthesis (4)

Swiss-Prot proteins (4 in 4 organisms):
- Aspergillus fumigatus (strain ATCC MYA-4609 / CBS 101355 / FGSC A1100 / Af293) (Neosartorya fumigata): egtA (Q4WZV3)
- Aspergillus oryzae (strain ATCC 42149 / RIB 40) (Yellow koji mold): egt1 (Q2UD95)
- Neurospora crassa (strain ATCC 24698 / 74-OR23-1A / CBS 708.71 / DSM 1257 / FGSC 987): egt-1 (Q7RX33)
- Schizosaccharomyces pombe (strain 972 / ATCC 24843) (Fission yeast): egt1 (O94632)
